# plsC (1-acyl-sn-glycerol-3-phosphate acyltransferase, Q8DNY1), Streptococcus pneumoniae R6

Lipid metabolism enzyme curated in SwissLipids (SLP:000001800). Curated reactions: 1.

- 1 1-hexadecanoyl-sn-glycero-3-phosphate + 1 hexadecanoyl-[ACP] => 1 1,2-dihexadecanoyl-sn-glycero-3-phosphate + 1 holo-[ACP] [RHEA:54973]